Organism: Rickettsia rickettsii (strain Sheila Smith)

Member: S-adenosylmethionine:tRNA ribosyltransferase-isomerase, gene queA (A1G_01620), UniProt A8GR69, EC 2.4.99.17
  7-aminomethyl-7-carbaguanosine(34) in tRNA + S-adenosyl-L-methionine = epoxyqueuosine(34) in tRNA + adenine + L-methionine + 2 H(+) [RHEA:32155]
  Location: Cytoplasm
  Function: Transfers and isomerizes the ribose moiety from AdoMet to the 7-aminomethyl group of 7-deazaguanine (preQ1-tRNA) to give epoxyqueuosine (oQ-tRNA).
  Evidence for the pathway: by sequence model
Member: NADPH-dependent 7-cyano-7-deazaguanine reductase, gene queF (A1G_00625), UniProt A8GQN6, EC 1.7.1.13
  7-aminomethyl-7-carbaguanine + 2 NADP(+) = 7-cyano-7-carbaguanine + 2 NADPH + 3 H(+) [RHEA:13409]
  Location: Cytoplasm
  Function: Catalyzes the NADPH-dependent reduction of 7-cyano-7-deazaguanine (preQ0) to 7-aminomethyl-7-deazaguanine (preQ1).
  Evidence for the pathway: by sequence model
Member: Queuine tRNA-ribosyltransferase, gene tgt (A1G_06095), UniProt A8GTF4, EC 2.4.2.29
  7-aminomethyl-7-carbaguanine + guanosine(34) in tRNA = 7-aminomethyl-7-carbaguanosine(34) in tRNA + guanine [RHEA:24104]
  Cofactors: Zn(2+)
  Evidence for the pathway: by sequence model

Pathway: tRNA-queuosine biosynthesis (trna modification) in Rickettsia rickettsii (strain Sheila Smith).
